Organism: Drosophila melanogaster

Receptors in cell-cell communication lists:
dpr2: listed by FlyPhoneDB2; other; high rank; annotation
dpr7: listed by FlyPhoneDB2; other; high rank; annotation

Ligand: DIP-kappa